A drug group

[Class]
- Metabolizing enzyme substrate

The drug group described above: CYP2A6 substrate
KEGG drug group DG01638

[Members]
- Metronidazole
- D00409  Metronidazole (JP19/USP/INN)  <JP/US>
- D05016  Metronidazole hydrochloride (USAN)
- D05017  Metronidazole phosphate (USAN)
- D08214  Metronidazole benzoate (USP)
- Cyclophosphamide
- D07760  Cyclophosphamide (INN)
- D00287  Cyclophosphamide (USP); Cyclophosphamide hydrate (JP19)  <JP/US>
- D01244  Tegafur (JP19/USAN/INN)
- D08870  Belinostat (USAN/INN)  <US>
- Elacestrant
- D11671  Elacestrant (USAN/INN)
- D11672  Elacestrant hydrochloride (USAN)  <US>
- D00964  Letrozole (JAN/USP/INN)  <JP/US>
- D11573  Oxycodone and ibuprofen
- D11150  Cenobamate (JAN/USAN/INN)  <US>
- Selegiline
- D03731  Selegiline (USAN/INN)  <US>
- D00785  Selegiline hydrochloride (JAN/USP)  <JP/US>
- Dexmedetomidine
- D00514  Dexmedetomidine (USAN/INN)
- D01205  Dexmedetomidine hydrochloride (JAN/USP)  <JP/US>
- Vortioxetine
- D10184  Vortioxetine (USAN)
- D10185  Vortioxetine hydrobromide (JAN/USAN)  <JP/US>
- D12544  Vortioxetine hemihydrobromide (USAN)
- Pilocarpine
- D00525  Pilocarpine (JAN/USP)
- D02200  Pilocarpine hydrochloride (JP19/USP)  <JP/US>
- D05478  Pilocarpine nitrate (USP)
- D08376  Pilocarpine borate
- Nicotine
- D03365  Nicotine (USP)  <JP/US>
- D05156  Nicotine bitartrate (USAN)
- D05157  Nicotine polacrilex (USP)
- D10512  Brinzolamide and timolol maleate  <JP>
